Pathway figure: VEGF and PI3K/Akt/PTEN signaling pathways
Paper: Evidence for the Involvement of COX-2/VEGF and PTEN/Pl3K/AKT Pathway the Mechanism of Oroxin B Treated Liver Cancer. Nan-Nan Li, et al. Pharmacogn Mag. 2018 Apr-Jun;14(54):207-213. PMC5909317, Figure 5
Text mining of the figure suggests these Homo sapiens genes: PIK3CB, PIK3R5, PIK3R4, PIK3R6, VEGFA, PIK3CA, AKT2, PIK3CD, PIK3CG, FLT1, FLT4, AKT1, VEGFD, PIK3R3, AKT3, VEGFB, PRKD1, PGF, KDR, PTEN, VEGFC

Caption: The relationship between VEGF and PI3K/Akt/PTEN signaling pathways. VEGF: Vascular endothelial growth factor; PI3K: Phosphatidylinositol 3-kinase
